# D-Ribose
KEGG compound C00121

Properties
* Formula: C5H10O5
* Exact mass: 150.0528
* Mol weight: 150.13

Reactions
* ATP + D-Ribose <=> ADP + D-Ribose 5-phosphate (R01051, EC 2.7.1.15)
* D-Ribose + NADP+ + H2O <=> D-Ribonate + NADPH + H+ (R01079, EC 1.1.1.115)
* Uridine + H2O <=> Uracil + D-Ribose (R01080, EC 3.2.2.3, 3.2.2.8)
* D-Ribose <=> D-Ribulose (R01081, EC 5.3.1.20)
* Adenosine + H2O <=> Adenine + D-Ribose (R01245, EC 3.2.2.1, 3.2.2.7)
* Nicotinamide-beta-riboside + H2O <=> Nicotinamide + D-Ribose (R01273, EC 3.2.2.3, 3.2.2.1)
* Guanosine + H2O <=> Guanine + D-Ribose (R01677, EC 3.2.2.1, 3.2.2.8)
* Inosine + H2O <=> Hypoxanthine + D-Ribose (R01770, EC 3.2.2.1, 3.2.2.2)
* Cytidine + H2O <=> Cytosine + D-Ribose (R02137, EC 3.2.2.8)
* Xanthosine + H2O <=> Xanthine + D-Ribose (R02143, EC 3.2.2.1)
* Pyrimidine nucleoside + H2O <=> Pyrimidine + D-Ribose + H+ (R02172, EC 3.2.2.8)
* N-D-Ribosylpurine + H2O <=> Purine + D-Ribose (R02341, EC 3.2.2.1)
* 1-Methyladenosine + H2O <=> 1-Methyladenine + D-Ribose (R03885, EC 3.2.2.13)
* 7-Methylxanthosine + H2O <=> 7-Methylxanthine + D-Ribose (R07918, EC 3.2.2.25)
* Isopentenyl adenosine + H2O <=> N6-(Delta2-Isopentenyl)-adenine + D-Ribose (R08072)
* trans-Zeatin riboside + H2O <=> Zeatin + D-Ribose (R08073)
* Dihydrozeatin riboside + H2O <=> Dihydrozeatin + D-Ribose (R08074)
* cis-Zeatin riboside + H2O <=> cis-Zeatin + D-Ribose (R08080)
* Nicotinate D-ribonucleoside + H2O <=> Nicotinate + D-Ribose (R10046, EC 3.2.2.3)

Pathways
* Pentose phosphate pathway (map00030)
* Metabolic pathways (map01100)
* ABC transporters (map02010)
* Bacterial chemotaxis (map02030)

Classification
* Compounds with biological roles > Carbohydrates > Monosaccharides > Aldoses

Cross-references
* CAS: 50-69-1
* PubChem: 3421
* ChEBI: 47013
* KNApSAcK: C00034198
* PDB-CCD: BDR[PDBj] RIB[PDBj]
* J-GLOBAL: J60.867J
